GMP biosynthesis in Staphylococcus aureus (strain JH1)

Class: Purine metabolism

Sub-pathway: GMP from XMP (L-Gln route)
Step 1 of 1: GMP synthase [glutamine-hydrolyzing], gene guaA (SaurJH1_0449), UniProt A6TYP2, EC 6.3.5.2
  XMP + L-glutamine + ATP + H2O = GMP + L-glutamate + AMP + diphosphate + 2 H(+) [RHEA:11680]
  Function: Catalyzes the synthesis of GMP from XMP.
  Evidence for the pathway: by sequence model
